CAC (Chromatin assembly complex)
Signalling relations curated in SPIKE. Organism: Homo sapiens.
Composed of CAF-1 and the two histones H3 and H4

Cell. 1996 Oct 4;87(1):95-104.

Complex with members: CAF-1, H3, H4